methylglyoxal degradation VI

Organism: Homo sapiens
Source: HumanCyc 17.1

Reactions in order:
1. H+ + methylglyoxal + NADH <=> D-lactaldehyde + NAD+ (EC 1.1.1.78; D-LACTALDEHYDE-DEHYDROGENASE-RXN)
   no enzyme is linked to this step in the database
2. H2O + D-lactaldehyde + NAD+ => (R)-lactate + 2 H+ + NADH (LACTALDEHYDE-OXI-RXN)
   no enzyme is linked to this step in the database
3. (R)-lactate + 2 oxidized c-type cytochrome => 2 H+ + pyruvate + 2 reduced c-type cytochrome (EC 1.1.2.4; D-LACTATE-DEHYDROGENASE-CYTOCHROME-RXN)
   enzyme: D-lactate dehydrogenase (cytochrome), encoded by LDHD; cofactors: FAD; located in mitochondrial inner membrane; evidence: computational, experimental, PMID 11955284, 12127981. Note: Two naturally occurring forms of lactate dehydrogenase, a D-specific form and an L-specific form, have been isolated from prokaryotes, fungi and invertebrates. While D-lactate is less common in the cell, small amounts of it are normally present in the blood of mammals (at nonmolar concentrations) due to methylglyoxal metabolism [PMID 15987839]. The L-specific lactate dehydrogenase is the predominant form found in all eukaryotes. However, a D-specific form exists and is located in the matrix phase of the mitochondrial inner membrane [PMID 11955284]. The genes encoding putative human and murine D-lactate dehydrogenase have been identified by homology to yeast genes and were shown to express in a variety of tissues [PMID 12127981]. In addition, several D-lactate transporters that mediate D-lactate traffic across the mitochondrial inner membrane have been found [PMID 11955284].
4. H+ + D-lactaldehyde + NADH => NAD+ + (R)-propane-1,2-diol (EC 1.1.1.77; RXN-8641)
   no enzyme is linked to this step in the database
   follows step 1

Genes (1): LDHD

Identifier: MGLDLCTANA-PWY
Pathway class: Methylglyoxal Detoxification
Evidence: computational, experimental
References: PMID 2663129

Summary:
General Background Methylglyoxal is produced in small amounts during glycolysis (via glycerone phosphate), fatty acid metabolism (via acetone), and protein metabolism (via aminoacetone). Methylglyoxal is highly toxic, most likely as a result of its interaction with protein side chains (see [PMID 10597025] for a review). There are several pathways for the detoxification of methylglyoxal, based on different enzymes that are able to convert methylglyoxal to less toxic compounds. These enzymes include glyoxalase enzymes, methylglyoxal reductases, aldose reductases, aldehyde reductases and methylglyoxal dehydrogenases. About This Pathway This pathway is different from the pathways methylglyoxal degradation IV and methylglyoxal degradation V in that (R)-lactaldehyde and (R)-lactate are involved, rather than the L-specific isomers. Methylglyoxal reductase enzymes that are specific for the D-form of lactaldehyde have been purified from rat liver [PMID 14323585] and goat liver [PMID 6386056]. Both enzymes were specific for NADH (although the goat liver enzyme would accept NADPH, resulting in lower activity). The rat enzyme was isolated as catalyzing the reverse reaction (the oxidation of D-lactaldehyde to methylglyoxal), but that reaction was shown to be reversible. While the rest of this pathway has not been characterized well, the presence of the enzymes required to metabolize (R)-lactaldehyde to pyruvate via (R)-lactate in mammalian cells is well documented [PMID 12616643, 11955284]. Some literature suggests that (R)-propane-1,2-diol is also a product of (R)-lactaldehyde metabolism [PMID 14203169].
